HERC5 and the ISGylation Pathway: Critical Modulators of the Antiviral Immune Response
HERC5 and the ISGylation Pathway: Critical Modulators of the Antiviral Immune Response. Nicholas A. Mathieu, et al. Viruses. 2021 Jun;13(6):1102. PMC8228270, F1

Interferon-induced ISGylation of viral proteins. During the initial stages of infection, cellular IFN-α/β surface receptors are bound by IFN-α/β-specific ligands that expose receptor phosphorylation sites to the cytoplasm. Janus kinase 1 (JAK1) and tyrosine-protein kinase 2 (TYK2) phosphorylate exposed cytoplasmic IFN-α/β receptor sites, thus recruiting the nuclear transcriptional regulators signal transducer and activator of transcription proteins 1 and 2 (STAT1 and STAT2) to also be phosphorylated by TYK2. In the cytoplasm, phosphorylated STAT1 and STAT2 form a ternary complex with methylated IRF9 which is then demethylated to signal for the migration of the STAT1–STAT2–IRF9 (SSI) complex to the nucleus. Upon nuclear entry, the SSI complex binds to the ISG promoter region interferon-stimulated response element (ISRE) to upregulate the transcription of several hundred ISGs, including ISG15, UBE1L, UBE2L6 and HERC5. Translated UBE1L, UBE2L6 and HERC5 proteins are subsequently targeted to the perinuclear regions of the cytoplasm where they work in tandem to charge, transfer and attach ISG15 onto respective viral protein substrates to inhibit viral stability, transport and reassembly. ME, methylation. This figure was created with Biorender™.

Automatic matches of the figure's words to Homo sapiens gene names (unchecked): IRF9, JAK1, TYK2, ISG15, HERC5, UBE2L6
